Reaction: 2 NADH (MNXM10) + compound 0047518 (MNXM165866) = compound 0047516 (MNXM165867) + 2 NAD(+) (MNXM8)
Not balanced or not checked.
Compounds:
- NADH (MNXM10; chebi:57945), C21H27N7O14P2, charge -2, SMILES NC(=O)C1=CN([C@@H]2O[C@H](COP(=O)([O-])OP(=O)([O-])OC[C@H]3O[C@@H](N4C=NC5=C4N=CN=C5N)[C@H](O)[C@@H]3O)[C@@H](O)[C@H]2O)C=CC1
- compound 0047518 (MNXM165866; envipathM:650babc9-9d68-4b73-9332-11972ca26f7b/compound/2486f886-2ce8-4edd-ba8c-1c3178ba879c), C4H6O, charge 0, SMILES CC=CC=O
- compound 0047516 (MNXM165867; envipathM:650babc9-9d68-4b73-9332-11972ca26f7b/compound/74ffb01c-0760-477e-b90e-aca0fac68f14), C4H8O2, charge 0, SMILES OCC=CCO
- NAD(+) (MNXM8; chebi:57540), C21H26N7O14P2, charge -1, SMILES NC(=O)C1=CC=C[N+]([C@@H]2O[C@H](COP(=O)([O-])OP(=O)([O-])OC[C@H]3O[C@@H](N4C=NC5=C4N=CN=C5N)[C@H](O)[C@@H]3O)[C@@H](O)[C@H]2O)=C1

The same reaction in each source database:
- SABIO-RK: 2 NAD+ + 2-Butene-1,4-diol = 2 NADH + 2 H+ + 2-Butendial

Names: alcohol dehydrogenase
EC numbers: 1.1.1.1 (alcohol dehydrogenase)
Source identifiers: SABIO-RK 12749
MetaNetX MNXR131484
